Curated chemical-gene interactions, Comparative Toxicogenomics Database
Organism: Homo sapiens

The compound results in decreased expression of protein:
- CCNB1, CCND2, CCND3, CCNE1, CDK2, CDK4, CDK6 (PMID 32787465)
- CCND1, CXCL8, IL1B, IL6, PCNA, TNF (PMID 32227673)
- BCL2L1, CASP3, CASP7, CASP8, CASP9 (PMID 30917517)
- BCL2 (PMID 27922187)
- BIRC5 (PMID 17919456)

The compound results in increased expression of mRNA:
- BAX, CASP3, CASP7, CASP9, CYCS, FADD, FAS, TNF, TNFRSF1A (PMID 35988885)

The compound results in increased expression of protein:
- BAX, CDKN1B, FOXO3, H2AX, PRDX1 (PMID 30917517)
- BCL2L11 (PMID 32787465)
- CDKN1A (PMID 17919456)
- TP53 (PMID 27922187)

The compound results in increased cleavage of protein:
- CASP3, PARP1 (PMID 27922187)
- CASP9 (PMID 35988885)

The compound results in increased phosphorylation of protein:
- MAPK1, MAPK3 (PMID 30917517)
- H2AX (PMID 27922187)

The compound results in decreased activity of protein:
- CAT (PMID 32227673)
- MMP2 (PMID 30917517)

The compound results in increased activity of protein:
- CASP3 (PMID 17919456)

The compound affects the expression of protein:
- CCNB1 (PMID 17919456)

Interactions in context:
- Acetylcysteine inhibits the reaction [the compound results in increased expression of BAX protein] (PMID 30917517)
- Acetylcysteine inhibits the reaction [the compound results in decreased expression of BCL2 protein] (PMID 30917517)
- Acetylcysteine inhibits the reaction [the compound results in decreased expression of BCL2L1 protein] (PMID 30917517)
- Acetylcysteine inhibits the reaction [the compound results in decreased expression of CASP3 protein] (PMID 30917517)
- the compound results in increased activity of and results in increased cleavage of CASP3 protein (PMID 27922187)
- Acetylcysteine inhibits the reaction [the compound results in decreased expression of CASP7 protein] (PMID 30917517)
- Acetylcysteine inhibits the reaction [the compound results in decreased expression of CASP8 protein] (PMID 30917517)
- Acetylcysteine inhibits the reaction [the compound results in decreased expression of CASP9 protein] (PMID 30917517)
- the compound results in decreased expression of and affects the phosphorylation of CDK1 protein (PMID 17919456)
- Acetylcysteine inhibits the reaction [the compound results in increased expression of CDKN1B protein] (PMID 30917517)
- FOXO3 protein affects the reaction [the compound results in increased expression of CDKN1B protein] (PMID 30917517)
- Acetylcysteine inhibits the reaction [the compound results in increased expression of FOXO3 protein] (PMID 30917517)
- Acetylcysteine inhibits the reaction [the compound results in increased expression of H2AX protein] (PMID 30917517)
- Acetylcysteine inhibits the reaction [the compound results in decreased phosphorylation of MAPK1 protein] (PMID 30917517)
- Acetylcysteine inhibits the reaction [the compound results in decreased phosphorylation of MAPK3 protein] (PMID 30917517)
- Acetylcysteine inhibits the reaction [the compound results in decreased activity of MMP2 protein] (PMID 30917517)
- Acetylcysteine inhibits the reaction [the compound results in increased cleavage of PARP1 protein] (PMID 30917517)
- TERT protein results in increased susceptibility to the compound (PMID 27922187)
- Caffeine inhibits the reaction [the compound results in increased phosphorylation of TP53 protein] (PMID 17919456)
- the compound results in increased expression of and results in increased phosphorylation of TP53 protein (PMID 17919456, 32787465)

Effects on cell and tissue processes:
- the compound results in increased apoptotic body, in HeLa Cells (PMID 27922187)
- the compound results in increased apoptotic body, in Cervix Uteri, Cell Line, Tumor (PMID 27922187)
- [the compound results in increased apoptotic process] which results in increased apoptotic body, in HeLa Cells (PMID 27922187)
- [the compound results in increased apoptotic process] which results in increased apoptotic body, in Cervix Uteri, Cell Line, Tumor (PMID 27922187)
- the compound results in increased apoptotic chromosome condensation, in HeLa Cells, Cell Nucleus (PMID 27922187)
- the compound results in increased apoptotic chromosome condensation, in Cervix Uteri, Cell Line, Tumor, Cell Nucleus (PMID 27922187)
- the compound results in increased apoptotic DNA fragmentation, in Bone and Bones, Cell Line, Tumor, Cell Nucleus (PMID 30917517)
- Acetylcysteine inhibits the reaction [the compound results in increased apoptotic process], in Bone and Bones, Cell Line, Tumor (PMID 30917517)
- the compound results in increased apoptotic process, in Stomach, Cell Line, Tumor (PMID 32227673)
- the compound results in increased apoptotic process, in HeLa Cells (PMID 27922187)
- the compound results in increased apoptotic process, in Cervix Uteri, Cell Line, Tumor (PMID 27922187)
- the compound results in increased apoptotic process, in Bone and Bones, Cell Line, Tumor (PMID 30917517)
- the compound results in increased apoptotic process, in Melanocytes, Cell Line, Tumor (PMID 17919456)
- the compound results in increased apoptotic process, in Pancreas, Cell Line, Tumor (PMID 35988885)
- the compound results in increased apoptotic process, in Hep G2 Cells (PMID 32787465)
- the compound results in increased apoptotic process, in Hepatocytes, Cell Line, Tumor (PMID 32787465)
- Acetylcysteine inhibits the reaction [the compound results in decreased cell chemotaxis], in Bone and Bones, Cell Line, Tumor (PMID 30917517)
- the compound results in decreased cell chemotaxis, in Bone and Bones, Cell Line, Tumor (PMID 30917517)
- the compound results in decreased cell chemotaxis, in Pancreas, Cell Line, Tumor (PMID 35988885)
- Acetylcysteine inhibits the reaction [the compound results in decreased cell population proliferation], in Bone and Bones, Cell Line, Tumor (PMID 30917517)
- the compound results in decreased cell population proliferation, in Bone and Bones, Cell Line, Tumor (PMID 30917517)
- the compound results in decreased cell population proliferation, in Pancreas, Cell Line, Tumor (PMID 35988885)
- the compound results in decreased cell population proliferation, in Hep G2 Cells (PMID 32787465)
- the compound results in decreased cell population proliferation, in Hepatocytes, Cell Line, Tumor (PMID 32787465)
- Acetylcysteine inhibits the reaction [the compound results in decreased cellular metabolic process], in Bone and Bones, Cell Line, Tumor (PMID 30917517)
- TERT protein promotes the reaction [the compound results in decreased cellular metabolic process], in Fetus, Lung, Fibroblasts, Cell Line, Transformed (PMID 27922187)
- the compound results in decreased cellular metabolic process, in Stomach, Cell Line, Tumor (PMID 32227673)
- the compound results in decreased cellular metabolic process, in HeLa Cells (PMID 27922187)
- the compound results in decreased cellular metabolic process, in Cervix Uteri, Cell Line, Tumor (PMID 27922187)
- the compound results in decreased cellular metabolic process, in Fetus, Lung, Fibroblasts, Cell Line (PMID 27922187)
- the compound results in decreased cellular metabolic process, in Bone and Bones, Cell Line, Tumor (PMID 30917517)
- the compound results in decreased cellular metabolic process, in Melanocytes, Cell Line, Tumor (PMID 17919456)
- the compound results in decreased cellular metabolic process, in Hep G2 Cells (PMID 32787465)
- the compound results in decreased cellular metabolic process, in Hepatocytes, Cell Line, Tumor (PMID 32787465)
- the compound results in increased cellular response to DNA damage stimulus, in Stomach, Cell Line, Tumor (PMID 32227673)
- the compound results in increased cellular response to DNA damage stimulus, in Bone and Bones, Cell Line, Tumor, Cell Nucleus (PMID 30917517)
- the compound results in increased DNA catabolic process, endonucleolytic, in Hep G2 Cells (PMID 32787465)
- the compound results in increased DNA catabolic process, endonucleolytic, in Hepatocytes, Cell Line, Tumor (PMID 32787465)
- [the compound affects mitotic cell cycle process] which results in decreased G0 to G1 transition, in Hep G2 Cells (PMID 32787465)
- [the compound affects mitotic cell cycle process] which results in decreased G0 to G1 transition, in Hepatocytes, Cell Line, Tumor (PMID 32787465)
- [the compound results in increased G0 to G1 transition] which results in decreased G2/M transition of mitotic cell cycle, in HeLa Cells (PMID 27922187)
- [the compound results in increased negative regulation of mitotic cell cycle] which results in decreased G0 to G1 transition, in Cervix Uteri, Cell Line, Tumor (PMID 27922187)
- Acetylcysteine inhibits the reaction [[the compound results in increased negative regulation of mitotic cell cycle] which results in increased G2/M transition of mitotic cell cycle], in Bone and Bones, Cell Line, Tumor (PMID 30917517)
- [the compound affects mitotic cell cycle process] which results in increased G2/M transition of mitotic cell cycle, in Hep G2 Cells (PMID 32787465)
- [the compound affects mitotic cell cycle process] which results in increased G2/M transition of mitotic cell cycle, in Hepatocytes, Cell Line, Tumor (PMID 32787465)
- [the compound results in increased negative regulation of mitotic cell cycle] which results in increased G2/M transition of mitotic cell cycle, in HeLa Cells (PMID 27922187)
- [the compound results in increased negative regulation of mitotic cell cycle] which results in increased G2/M transition of mitotic cell cycle, in Cervix Uteri, Cell Line, Tumor (PMID 27922187)
- [the compound results in increased negative regulation of mitotic cell cycle] which results in increased G2/M transition of mitotic cell cycle, in Bone and Bones, Cell Line, Tumor (PMID 30917517)
- [the compound results in increased negative regulation of mitotic cell cycle] which results in increased G2/M transition of mitotic cell cycle, in Melanocytes, Cell Line, Tumor (PMID 17919456)
- the compound affects glutathione biosynthetic process, in Stomach, Cell Line, Tumor (PMID 32227673)
- [the compound affects glutathione biosynthetic process] which results in increased abundance of Glutathione, in Stomach, Cell Line, Tumor (PMID 32227673)
- the compound affects lipid catabolic process, in Stomach, Cell Line, Tumor (PMID 32227673)
- [the compound affects lipid catabolic process] which results in increased abundance of Thiobarbituric Acid Reactive Substances, in Stomach, Cell Line, Tumor (PMID 32227673)
- [the compound affects regulation of mitochondrial membrane potential] which results in increased mitochondrial depolarization, in Pancreas, Cell Line, Tumor, Mitochondria (PMID 35988885)
- the compound results in increased mitochondrial depolarization, in Pancreas, Cell Line, Tumor, Mitochondria (PMID 35988885)
- the compound affects mitotic cell cycle process, in Hep G2 Cells (PMID 32787465)
- the compound affects mitotic cell cycle process, in Hepatocytes, Cell Line, Tumor (PMID 32787465)
- the compound results in increased negative regulation of mitotic cell cycle, in HeLa Cells (PMID 27922187)
- the compound results in increased negative regulation of mitotic cell cycle, in Cervix Uteri, Cell Line, Tumor (PMID 27922187)
- the compound results in increased negative regulation of mitotic cell cycle, in Bone and Bones, Cell Line, Tumor (PMID 30917517)
- the compound results in increased negative regulation of mitotic cell cycle, in Melanocytes, Cell Line, Tumor (PMID 17919456)
- Acetylcysteine inhibits the reaction [[the compound affects reactive oxygen species biosynthetic process] which results in increased abundance of Reactive Oxygen Species], in Bone and Bones, Cell Line, Tumor, Intracellular Space (PMID 30917517)
- the compound affects reactive oxygen species biosynthetic process, in Bone and Bones, Cell Line, Tumor, Intracellular Space (PMID 30917517)
- [the compound affects reactive oxygen species biosynthetic process] which results in increased abundance of Reactive Oxygen Species, in Bone and Bones, Cell Line, Tumor, Intracellular Space (PMID 30917517)
- the compound affects reactive oxygen species metabolic process, in Stomach, Cell Line, Tumor, Intracellular Space (PMID 32227673)
- the compound affects reactive oxygen species metabolic process, in HeLa Cells, Intracellular Space (PMID 27922187)
- the compound affects reactive oxygen species metabolic process, in Cervix Uteri, Cell Line, Tumor, Intracellular Space (PMID 27922187)
- the compound affects reactive oxygen species metabolic process, in Pancreas, Cell Line, Tumor (PMID 35988885)
- [the compound affects reactive oxygen species metabolic process] which results in increased abundance of Reactive Oxygen Species, in Stomach, Cell Line, Tumor, Intracellular Space (PMID 32227673)
- [the compound affects reactive oxygen species metabolic process] which results in increased abundance of Reactive Oxygen Species, in HeLa Cells, Intracellular Space (PMID 27922187)
- [the compound affects reactive oxygen species metabolic process] which results in increased abundance of Reactive Oxygen Species, in Cervix Uteri, Cell Line, Tumor, Intracellular Space (PMID 27922187)
- [the compound affects reactive oxygen species metabolic process] which results in increased abundance of Reactive Oxygen Species, in Pancreas, Cell Line, Tumor (PMID 35988885)
- the compound affects regulation of mitochondrial membrane potential, in Stomach, Cell Line, Tumor, Mitochondria (PMID 32227673)
- the compound affects regulation of mitochondrial membrane potential, in HeLa Cells, Mitochondria (PMID 27922187)
- the compound affects regulation of mitochondrial membrane potential, in Cervix Uteri, Cell Line, Tumor, Mitochondria (PMID 27922187)
- the compound affects regulation of mitochondrial membrane potential, in Melanocytes, Cell Line, Tumor, Mitochondria (PMID 17919456)
- the compound affects regulation of mitochondrial membrane potential, in Pancreas, Cell Line, Tumor, Mitochondria (PMID 35988885)
- the compound results in decreased superoxide dismutase activity, in Stomach, Cell Line, Tumor (PMID 32227673)
- the compound results in decreased telomere maintenance via telomere lengthening, in HeLa Cells (PMID 27922187)
- the compound results in decreased telomere maintenance via telomere lengthening, in Cervix Uteri, Cell Line, Tumor (PMID 27922187)
- the compound results in decreased wound healing, spreading of cells, in Stomach, Cell Line, Tumor (PMID 32227673)
- the compound results in decreased wound healing, spreading of cells, in Bone and Bones, Cell Line, Tumor (PMID 30917517)
- the compound results in decreased wound healing, spreading of cells, in Pancreas, Cell Line, Tumor (PMID 35988885)

Compound: tomentosin (MeSH C454646)
